Candidate Homo sapiens genes, from OCR of the figure and alias matching: FGF23, FGFR4, FGFR2

Caption: Canonical and non-canonical signaling of FGF23. Canonical FGF23-mediated signaling occurs in an αKlotho-dependent manner in the kidney and parathyroid, leading to the phosphorylation of FRS2α and MAPK. Activation of this signaling pathway results in the downregulation of the sodium-dependent phosphate co-transporters, NaPi-2A and NaPi-2c, on the apical surface of the proximal tubule. In the parathyroid, canonical signaling results in Egr-1 activation and suppression of PTH production. Non-canonical FGF23-mediated signaling occurs in an αKlotho-independent manner in cell types such as myocytes, hepatocytes and neutrophils. In myocytes and hepatocytes, FGF23 binds FGFR4 to activate the PLCγ/calcineurin/NFAT pathway, leading to the induction of gene programs involved in cardiac remodeling and production of pro-inflammatory cytokines. In neutrophils, FGF23 binds FGFR2 which leads to the activation of PKA and subsequent inhibition of the GTPase, Rap1. As a result, β2-integrin deactivation occurs on the cell surface and leads to impaired leukocyte recruitment and host defense. FRS2α, FGF receptor substrate 2α; MAPK, Ras/mitogen-activated protein kinase; Egr-1, early growth-responsive 1; PTH, parathyroid hormone; PLCγ; phospholipase Cγ; NFAT, nuclear factor of activated T-cells; PKA, protein kinase A; Rap1, Ras-proximate-1.
Paper: The Role of Fibroblast Growth Factor 23 in Inflammation and Anemia. Brian Czaya, et al. Int J Mol Sci. 2019 Sep;20(17):4195. PMC6747522, Figure 2
Pathway figure: Canonical and non-canonical signaling of FGF23
